iSB619: Sterol Biosynthesis
Organism: Staphylococcus aureus subsp. aureus N315
14 reactions and 12 genes.

reaction | equation | compartment | EC | gene rule | PMID
Glutathione peridoxase | 2 Reduced glutathione + Hydrogen peroxide ⇌ Oxidized glutathione + 2 H2O | cytosol | 1.11.1.9 | SA_RS13830 or SA_RS06470 | -
Hydroxymethylglutaryl CoA reductase | 2 H+ + Hydroxymethylglutaryl CoA + 2 NADPH → CoA + R Mevalonate + 2 NADP+ | cytosol | 1.1.1.34 | SA_RS13370 | -
Mevalonate kinase  atp | ATP + R Mevalonate → R 5 Phosphomevalonate + ADP + H+ | cytosol | 2.7.1.36 | SA_RS03165 | -
Phosphomevalonate kinase | R 5 Phosphomevalonate + ATP → R 5 Diphosphomevalonate + ADP | cytosol | 2.7.4.2 | SA_RS03175 | -
Diphosphomevalonate decarboxylase | R 5 Diphosphomevalonate + ATP → ADP + CO2 + Isopentenyl diphosphate + Phosphate | cytosol | 4.1.1.33 | SA_RS03170 | -
Dimethylallyltranstransferase | Dimethylallyl diphosphate + Isopentenyl diphosphate → Geranyl diphosphate + Diphosphate | cytosol | 2.5.1.1 | SA_RS07660 | -
Geranyltranstransferase | Geranyl diphosphate + Isopentenyl diphosphate → Farnesyl diphosphate + Diphosphate | cytosol | 2.5.1.10 | SA_RS07660 | -
Trans-hexaprenyltranstransferase | All trans Hexaprenyl diphosphate + Isopentenyl diphosphate → All-trans-Heptaprenyl diphosphate + Diphosphate | cytosol | 2.5.1.- | SA_RS07365 | -
Isopentenyl-diphosphate D-isomerase | Isopentenyl diphosphate ⇌ Dimethylallyl diphosphate | cytosol | 5.3.3.2 | SA_RS12270 | -
Mevalonate kinase  ctp | CTP + R Mevalonate → R 5 Phosphomevalonate + CDP + H+ | cytosol | 2.7.1.36 | SA_RS03165 | -
Mevalonate kinase  gtp | GTP + R Mevalonate → R 5 Phosphomevalonate + GDP + H+ | cytosol | 2.7.1.36 | SA_RS03165 | -
Mevalonate kinase  utp | R Mevalonate + UTP → R 5 Phosphomevalonate + H+ + UDP | cytosol | 2.7.1.36 | SA_RS03165 | -
2-C-methyl-D-erythritol 4-phosphate cytidylyltransferase | 2-C-methyl-D-erythritol 4-phosphate + CTP + H+ → 4-(cytidine 5'-diphospho)-2-C-methyl-D-erythritol + Diphosphate | cytosol | 2.7.7.60 | SA_RS01425 or SA_RS01445 | -
4-(cytidine 5'-diphospho)-2-C-methyl-D-erythritol kinase | 4-(cytidine 5'-diphospho)-2-C-methyl-D-erythritol + ATP → 2-phospho-4-(cytidine 5'-diphospho)-2-C-methyl-D-erythritol + ADP + H+ | cytosol | 2.7.1.148 | ipk [SA_RS02610] | -

Genes: ipk, SA_RS07660, SA_RS03170, SA_RS13830, SA_RS06470, SA_RS07365, SA_RS13370, SA_RS12270, SA_RS03175, SA_RS01425, SA_RS01445, SA_RS03165